Organism: Nitrosomonas eutropha (strain DSM 101675 / C91 / Nm57)

Sub-pathway: GMP from XMP (L-Gln route)
Step 1 of 1: GMP synthase [glutamine-hydrolyzing], gene guaA (Neut_2251), UniProt Q0ADW4, EC 6.3.5.2
  XMP + L-glutamine + ATP + H2O = GMP + L-glutamate + AMP + diphosphate + 2 H(+) [RHEA:11680]
  Function: Catalyzes the synthesis of GMP from XMP.
  Evidence for the pathway: by sequence model

Pathway: GMP biosynthesis (purine metabolism) in Nitrosomonas eutropha (strain DSM 101675 / C91 / Nm57).
